Curated chemical-gene interactions, Comparative Toxicogenomics Database
Organism: organism not stated

Interactions in context:
- MSRA protein results in increased reduction of the compound (PMID 19085252)

Compound: methionine sulfoxide (MeSH C013111)
